A KEGG ortholog group

## Pathways
* Chemical carcinogenesis - receptor activation (map05207)

## Functional classification
* KEGG Orthology (KO) > Brite Hierarchies > Protein families: genetic information processing > Transcription factors
* KEGG Orthology (KO) > Brite Hierarchies > Protein families: signaling and cellular processes > Nuclear receptors
* Transcription factors > Eukaryotic type > Zinc finger > Cys4 thyroid hormone receptor-like
* Nuclear receptors > 1. Thyroid hormone like > 1I. Vitamin D3 like receptor

This ortholog is constitutive androstane receptor.
KEGG ortholog K08541
Symbol: NR1I3, CAR

## Genes in model organisms
* Homo sapiens (human): NR1I3
* Mus musculus (house mouse): Nr1i3
* Rattus norvegicus (rat): Nr1i3

## References
* Waxman DJ. P450 gene induction by structurally diverse xenochemicals: central role of nuclear receptors CAR, PXR, and PPAR. Arch Biochem Biophys 369:11-23 (1999) doi:10.1006/abbi.1999.1351
* Baes M et al. A new orphan member of the nuclear hormone receptor superfamily that interacts with a subset of retinoic acid response elements. Mol Cell Biol 14:1544-52 (1994) PMID:8114692
